A KEGG ortholog group

This ortholog is MFS transporter, OCT family, organic cation/carnitine transporter.
KEGG ortholog K08201
Symbol: OCT

Genes in model organisms
- Arabidopsis thaliana (thale cress): OCT6, OCT3, OCT1, OCT2, OCT5, OCT4
- Oryza sativa japonica (Japanese rice): 4337103, 4343600, 4343602, 4343603, 9271394
